Peutz-Jeghers syndrome
KEGG disease H00666
Category: Digestive system disease

Peutz-Jeghers syndrome (PJS) is an autosomal dominant condition in which multiple characteristic polyps occur throughout the gastrointestinal tract. Mucocutaneous pigmented lesions, especially of the vermilion border of the lips, are seen in almost all patients. PJS patients have a considerably increased risk of developing intestinal malignancies. The only known cause for PJS is STK11 mutation.

## Genes
* STK11 (serine/threonine kinase 11)

## Pathways
* mTOR signaling pathway (hsa04150)
* Adipocytokine signaling pathway (hsa04920)

## Networks
* mTOR signaling (nt06522)

## Classification
* Human diseases in ICD-11 classification > 20 Developmental anomalies > Multiple developmental anomalies or syndromes > LD2D  Phakomatoses or hamartoneoplastic syndromes
* Pathway-based classification of diseases > Signal transduction > nt06522  mTOR signaling

## Cross-references
* ICD-11: LD2D.0
* MeSH: D010580
* OMIM: 175200

## References
* Beggs AD et al. Peutz-Jeghers syndrome: a systematic review and recommendations for management. Gut 59:975-86 (2010) PMID:20581245 [description, gene]
* Schumacher V et al. STK11 genotyping and cancer risk in Peutz-Jeghers syndrome. J Med Genet 42:428-35 (2005) PMID:15863673 [STK11]
